Local area (subpathway) of retinol metabolism pathway is highly correlated with ALDH1A1
Silybin Prevents Prostate Cancer by Inhibited the ALDH1A1 Expression in the Retinol Metabolism Pathway. Ying Jiang, et al. Front Cell Dev Biol. 2020;8:574394. PMC7487981, F1

The local area (subpathway) of retinol metabolism pathway is highly correlated with ALDH1A1. The rectangles represent the enzymes and the circles represent compounds. The enzymes encoded by ALDH1A1 are marked with red. The red and yellow nodes represent the subpathway of the pathway.

Automatic matches of the figure's words to Homo sapiens gene names (unchecked): DHRS4, PNPLA4, LRAT, UGT2B7
